Proposed Reaction Pathway for Dual C­(sp3)–H and C­(sp2)–H Activation of 8-Methylquinoline N-Oxides
The Role of
1,2-Palladium Migration/Insertion on C(sp3)–H Functionalization. Mohammad Sadegh Karimtabar, et al. ACS Org Inorg Au. 2025 Sep 19;5(5). PMC12492045, F27
